MNXR192796: L-alanine:[L-alanyl-carrier protein] ligase (AMP-forming)

Reaction: L-alanine + Peptidyl-carrier protein + ATP = L-Alanyl-[peptidyl-carrier protein] + diphosphate + AMP
Not balanced or not checked.
Compounds:
- L-alanine (MNXM1105732; chebi:57972), C3H7NO2, charge 0, SMILES C[C@H]([NH3+])C(=O)[O-]
- Peptidyl-carrier protein (MNXM162583; keggC:C21097), H4S*, charge 0, SMILES [H]S[*]([H])([H])[H]
- ATP (MNXM3; chebi:30616), C10H12N5O13P3, charge -4, SMILES NC1=NC=NC2=C1N=CN2[C@@H]1O[C@H](COP(=O)([O-])OP(=O)([O-])OP(=O)([O-])[O-])[C@@H](O)[C@H]1O
- L-Alanyl-[peptidyl-carrier protein] (MNXM1133750; keggC:C22364), C3H6NOS*, charge 0, SMILES [*]SC(=O)[C@H](C)N
- diphosphate (MNXM11; chebi:33019), HO7P2, charge -3, SMILES [H]OP(=O)([O-])OP(=O)([O-])[O-]
- AMP (MNXM728294; chebi:456215), C10H12N5O7P, charge -2, SMILES NC1=NC=NC2=C1N=CN2[C@@H]1O[C@H](COP(=O)([O-])[O-])[C@@H](O)[C@H]1O
EC numbers: 6.2.1.67 (L-alanine--[L-alanyl-carrier protein] ligase)

The same reaction in each source database:
- KEGG R12727 (L-alanine:[L-alanyl-carrier protein] ligase (AMP-forming)): ATP + L-Alanine + Peptidyl-carrier protein <=> AMP + Diphosphate + L-Alanyl-[peptidyl-carrier protein]
